get (ZFIN:ZDB-GENE-070117-2083)
Organism: Danio rerio
Type: Gene Ontology causal activity model

Annotated activities:
- ZDB-GENE-070117-2083 acts causally upstream of or within cartilage development [PMID 9007254]